Co-targeting CD73 with other therapies as an attractive therapeutic strategy for cancer treatment
Targeting CD73 to augment cancer immunotherapy. Meejeon Roh, et al. Curr Opin Pharmacol. ;53:66-76. PMC7669683, F2

Based on their distinct expression pattern and nonredundant functionality, CD73 along with other molecules of adenosinergic pathway (e.g.CD39, A2AR and A2BR) can be targeted together to achieve synergy in antitumor efficacy by modulating both tumor cells and immune cells (e.g. T cells) in many ways. In addition, CD73 expression and activity seem to be upregulated to confer tumor resistance to therapies. Thus, targeting CD73 with blocking antibodies or small molecule inhibitors in combination with other therapies such as immune checkpoint blockade, adoptive T cell therapy, agonistic immunotherapy, chemotherapy, and radiation therapy is a rational strategy to enhance therapeutic benefit in various cancers. The different combination therapies involving inhibition of CD73 and/or A2AR are already under evaluation in early phase clinical trials.

Text mining of the figure suggests these Homo sapiens genes: NT5E, ADORA2A, PDCD1, RPL17, CD274, ENTPD1, ATP8A2, APRT, MFAP1, WDTC1, TNFRSF18, TNFRSF4, TNFRSF9, APP, SUCLA2, IGKV2D-29
